EC 2.7.1.11: 6-phosphofructokinase (BRENDA) (part 14 of 15)
Reaction: ATP + D-fructose 6-phosphate = ADP + D-fructose 1,6-bisphosphate

Cloning:
- cloning of full length PFK-A cDNA, i.e. M-type PFK, from islet cDNA library; Rattus norvegicus [Ma 1996]
- expressed in a pfk-deficient Escherichia coli strain DF1020DE3; Oryctolagus cuniculus [Banaszak 2011]
- expressed in Escherichia coli; Streptomyces coelicolor, Thermococcus kodakarensis [Borodina 2008, Shakir 2020]
- expressed in Escherichia coli BL21(DE3) cells; Mycobacterium tuberculosis [Phong 2013]
- expressed in Escherichia coli RL257 cells; Geobacillus stearothermophilus [Mosser 2012]
- expressed in pfk-deficient Saccharomyces cerevisiae strain HD152-1D; Homo sapiens, Dictyostelium discoideum [Martinez-Costa 2012]
- expressed in Saccharomyces cerevisiae strain HD114-8D; Homo sapiens [Brueser 2012a, Brueser 2012b]
- expression C-type PFK in Escherichia coli; Mus musculus [Gunasekera 1999]
- expression in Escherichia coli; Geobacillus stearothermophilus, Dictyostelium discoideum, Thermotoga maritima, Amycolatopsis methanolica, Aeropyrum pernix, Bacillus methanolicus, Sporolactobacillus inulinus, Homo sapiens, Trypanosoma cruzi, Trypanosoma brucei brucei, Leishmania infantum [Byrnes 1994, Jagannatha Rao 1999, Ding 2001, Alves 2001, Hansen 2002, Ronimus 2001, Le 2017, Zheng 2017, Fernandes 2019]
- expression in Saccharomyces cerevisiae; Homo sapiens [Kloos 2014]
- expression of wild-type and G212V mutant PFK in Escherichia coli; Geobacillus stearothermophilus [Zhu 1995]
- expression of wild-type and mutant PFK in Escherichia coli; Escherichia coli [Zheng 1992]
- overexpression in Escherichia coli; Pseudoclostridium thermosuccinogenes [Koendjbiharie 2020]
- PFK-L; Gallus gallus [Seki 2006]
- PFK-M; Gallus gallus [Seki 2006]

Purification:
- 10% (w/v) PEG precipitation, DE52 column chromatography, Blue-Sepharose column chromatography, phosphocellulose column chromatography, and Superdex 200 gel filtration; Homo sapiens, Dictyostelium discoideum [Martinez-Costa 2012]
- 12% PEG6000 precipitation, ATP agarose column chromatography, DEAE-Sepharose column chromatography, phosphocellulose column chromatography, and Blue-Sepharose column chromatography; Sparus aurata [Mediavilla 2008]
- 2 immunologically distinct isozymes; Cucumis sativus [Botha 1988, Cawood 1988a]
- 3 isozymes from heart, brain or muscle, DEAE-Sepharose, ADP-agarose; Trachemys scripta [Brooks 1988]
- 52°C, ammonium sulfate, QAE-Sephadex, ultrafiltration; Rhodotorula glutinis [Zeidan 1981]
- acetone, protamine sulfate, Matrex-blue A, Sephacryl S-300, very rapid purification; Saccharomyces cerevisiae [Welch 1981]
- ammonium sulfate precipitation DEAE-Sephacel gel filtration and Bio-Gel filtration; Oryctolagus cuniculus [Jenkins 2011]
- ammonium sulfate, acetone, QAE-Sephadex, acid, QAE-Sephadex, hydroxyapatite; Escherichia coli [Kemerer 1975]
- ammonium sulfate, ATP-agarose, purification at pH 8.0 in the presence of antipain; Trypanosoma brucei [Cronin 1985]
- ammonium sulfate, Blue-Sepharose, density gradient centrifugation; Bombus atratus [Leite 1988]
- ammonium sulfate, Cibacron Blue F3G-A, gel filtration, ion-exchange; Saccharomyces cerevisiae [Hofmann 1982]
- ammonium sulfate, DEAE-cellulose, partial purification; Dunaliella marina [Kombrink 1982]
- ammonium sulfate, DEAE-cellulose, Sepharose CL-6B, Sephadex G-200; Triticum aestivum [Mahajan 1992]
- ammonium sulfate, DEAE-Sephadex, Sephadex G-200; Mus musculus [Ui 1982]
- ammonium sulfate, ethanol, DEAE-cellulose, Sephadex G-200; Cyprinus carpio, Oncorhynchus mykiss, Anguilla anguilla [Nagashima 1989]
- ammonium sulfate, Levafix blue, Resource Q, Phenyl-Sepharose; Amycolatopsis methanolica [Alves 2001]
- ammonium sulfate, phenyl-Sepharose; Rattus norvegicus [Ozawa 1985]
- ammonium sulfate, Sepharose 4b, DEAE-Sephacel; Auxenochlorella pyrenoidosa [Kelly 1985]
- ATP-Sepharose affinity chromatography; Lymantria dispar [Valaitis 1992]
- batch DEAE-cellulose, ammonium sulfate, heat, DEAE-cellulose, Blue Dextran; Homo sapiens [Layzer 1975]
- Blue Sepharose, ATP-Sepharose; Solanum lycopersicum [Isaac 1982]
- Cellulose-P, hydroxyapatite, ATP-agarose; Oncorhynchus mykiss [Su 1992]
- Cibacron Blue 3GA gel filtration, DE-52 column chromatography and ATP-N6-agarose column chromatography; Oryctolagus cuniculus [Banaszak 2011]
- Cibacron Blue F3GA affinity chromatography, ion-exchange, gel filtration; Bos taurus [Fukushima 1992]
- Cibacron Blue F3GA-Sephadex G75 gel filtration, Resource Q column chromatography, and BioSep SEC-S4000 gel filtration; Homo sapiens [Brueser 2012b]
- CM-Sephadex, calcium phosphate gel, Sephadex G-100, DEAE-Sephadex, hydroxyapatite; Clostridium pasteurianum [Gottschalk 1982]
- cytosolic PFK, ammonium sulfate, DEAE-Sephacel, Blue Sepharose, ATP-agarose; Spinacia oleracea [Hausler 1989a]
- DEAE Sepharose, Affi-gel blue; Rattus norvegicus [Nicolau 2000]
- DEAE-cellulose, ammonium sulfate, AMP-agarose; Fasciola hepatica [Kamemoto 1986]
- DEAE-cellulose, DEAE-Sephacel, ATP-Sepharose; Trypanosoma brucei [Nwagwu 1985]
- DEAE-cellulose, phosphocellulose, ammonium sulfate; Ascaris suum [Starling 1982]
- DEAE-Sepharose, ATP-agarose, Resource S; Desulfurococcus amylolyticus [Hansen 2000]
- gel filtration; Streptomyces coelicolor [Borodina 2008]
- heat treatment, ammonium sulfate, Cibacron blue F3GA, Sephacryl S-500; Rattus norvegicus [Kasten 1983]
- heat treatment, isopropanol, ammonium sulfate, DEAE-cellulose, crystallization; Clostridium pasteurianum [Uyeda 1975]
- heat, ammonium sulfate, DEAE-Sephadex A50, Sepharose 6B, high speed centrifugation; Gadus morhua [Leaver 1981]
- inclusion of adenosine 5'-(beta,gamma-imido)triphosphate is conducive to enzyme activitiy during the purification; Spinacia oleracea [Winkler 2007]
- isoforms I-IV, DEAE-Sephacel, Red-agarose, ATP-agarose, Mono Q; Solanum tuberosum [Kruger 1988]
- leukoplast PFK, acetone powder, DEAE-Sephacel, Mono Q, Phenyl-Sepharose; Ricinus communis [Knowles 1990]
- liver PFK, ammonium sulfate, DEAE-Sephadex, agarose chromatography; Oryctolagus cuniculus [Kemp 1975a]
- liver PFK, heat treatment, protamine sulfate, ammonium sulfate, Sephacryl S-400; Oryctolagus cuniculus [Zhao 1996]
- Mimetic Blue 1 column chromatography and Mono Q column chromatography; Geobacillus stearothermophilus [Mosser 2012]
- monomeric form PFK-III, ammonium sulfate, heat treatment, Sepharose 6B, DEAE-sephacel; Musa acuminata [Surendranathan 1990]
- muscle PFK, isopropanol, heat treatment, ammonium sulfate, crystalization; Oryctolagus cuniculus [Kemp 1975b]
- native enzyme can only be prepared in the presence of proteinase inhibitors; Rattus norvegicus [Khoja 1983]
- Ni-NTA column chromatography and gel filtration; Haloferax volcanii [Pickl 2014]
- Ni-NTA column chromatography and Superdex 200 gel filtration; Mycobacterium tuberculosis [Phong 2013]
- no isozymes; Monoraphidium minutum [Botha 1990]
- overexpressed PFK, DEAE-cellulose, Cibacron blue, hydroxyapatite; Escherichia coli [Shirakihara 1988]
- partial; Vigna mungo, Bacillus sp. (in: Bacteria), Bacillus licheniformis, Rana temporaria, Apis mellifera, Locusta migratoria, Aspergillus niger, Oceanimonas doudoroffii [Ashihara 1984, Marschke 1982, Krause 1990, Beinhauer 1987, Habison 1983, Baumann 1975, Mesojednik 2005]
- partial, solubilized with Triton X-100 or high ionic strength plus chelating agent; Tetrahymena pyriformis [Royt 1981]
- PEG 6000 precipitation at 3.5% and 14% (w/v) and Cibacron Blue F3G-A Sephadex G 100 gel filtration; Saccharomyces cerevisiae [Banaszak 2011]
- PEG 6000 precipitation, Resource Q column chromatography, and BioSep SEC-S4000 gel filtration; Homo sapiens, Oryctolagus cuniculus [Brueser 2012a]
- PFK I and PFK II, butyl-Sepharose, DEAE-Fractogel, Superose 6; Musa acuminata [Turner 2003]
- PFK1, Blue Dextran, heat denaturation, PFK2, Sepharose-Blue Dextran, hydroxyapatite, ammonium sulfate, Blue Dextran, heat denaturation; Escherichia coli [Kotlarz 1982]
- plastid PFK, acetone powder, DEAE-Sephacel, AMP-agarose, DEAE-Sepharose; Ricinus communis [Garland 1980]
- polyethylene glycol 6000, F3G-A-Sephadex, Resource Q; Schizosaccharomyces pombe [Reuter 2000]
- polyethylene glycol, ATP-agarose, Sephacryl S-300; Crassostrea virginica [Storey 1982]
- polyethylene glycol, Cibacron blue F 3G, Sepharose 6B, Resource Q, BioSil SEC 400; Kluyveromyces lactis [Bar 1997]
- protamine sulfate, ammonium sulfate, acetone, ammonium sulfate, Bio-Gel, DEAE-cellulose, hydroxyapatite; Saccharomyces cerevisiae [Stellwagen 1975]
- protamine sulfate, ammonium sulfate, Sephadex G-200, partial purification; Klebsiella aerogenes [Sapico 1969]
- protamine sulfate, Cibacron blue Sepharose, DEAE-Sephadex; Streptococcus thermophilus [Simon 1981]
- pseudo-affinity dye-ligand chromatography on Procion Blue H-5R-Sepharose; Komagataella pastoris [Kirchberger 2002]
- Q-Sepharose, ATP-agarose, Uno S1; Thermotoga maritima [Hansen 2002]
- QAE-Sepharose, partially purified; Homo sapiens [Durante 1995]
- recombinant C-type PFK, ATP-Sepharose; Mus musculus [Gunasekera 1999]
- recombinant PFK; Thermotoga maritima [Ding 2001]
- recombinant PFK, Bio-Scale Q5, gel filtration; Aeropyrum pernix [Hansen 2001]
- recombinant PFK, metal-affinity chromatography; Trypanosoma brucei [Keillor 2003]

Application:
- analysis (assay for phosphofructokinase-1 using capillary electrophoresis based on the separation and detection by ultraviolet absorbance at 260 nm of Mg-ATP and Mg-ADP. The separation is enhanced by the addition of Mg2+ to the separation buffer. the assay for directly monitors the enzyme-catalyzed reaction); Oryctolagus cuniculus [Malina 2014]
- biotechnology (design of strains with improved antibiotic production); Streptomyces coelicolor [Borodina 2008]
- medicine (somatic PFK1 mutations identified in human cancers have distinct effects on allosteric regulation of enzymic activity and lactate production); Homo sapiens [Webb 2015]
- medicine (total PFK1 levels are higher in human breast cancer tissues than in paracancer tissues. The human breast cancer and paracancer tissues mainly express PFK-P and PFK-L isoforms, respectively. Depending on the pathological stage of breast cancer, the expression of PFK1 is significantly positively correlated with the activity of PFK1); Homo sapiens [Wang 2013]
- synthesis (expression of a modified 6-phosphofructo-1-kinase in a citrate producing Aspergillus niger strain in combination with cis-aconitate decarboxylase CadA from Aspergillus terreus to study the effect on the production of itaconic acid. The combined expression of pfkA and cadA results in increased citrate levels, but does not show increased itaconic acid levels. The combined expression of pfkA with the itaconic acid biosynthetic cluster, consisiting of cis-aconitate decarboxylase cadA, a putative mitochondrial transporter mttA and a putative plasmamembrane transporter mfsA, results in significantly increased itaconic acid production at earlier time points and significant increase in itaconic acid productivity. The maximum itaconic acid productivity reached is 0.15 g per l and h); Aspergillus niger [van der Straat 2013]
- synthesis (expression of a truncated version of the gene encoding 6-phospho-1-fructokinase (tpfkA) along with its activator pkaC in Lactobacillus reuteri. Growth of the transformants at elevated glucose concentrations in the presence of fructose results in improved assimilation of the provided carbohydrates and a significant increase in the overall fermentation productivities. At the highest tested levels of glucose and fructose (75 g/l each), the transformant strain shows a 4fold increase in 6-phosphofructo-1-kinase activity and a 2.3fold increase in the glycolytic flux. The mannitol yield is 56 g/l compared to 10 g/l in the parental strain, and the lactate yield is 21 g/l (3.5 g/l in the parental strain). A high NADH/NAD+ratio occurrs under increased glycolytic flux conditions and facilitates the efficient conversion of fructose to mannitol); Aspergillus niger [Papagianni 2014]
- synthesis (overexpression of both the 6-phosphofructokinase pfkA and pyruvate kinase pykA genes increase intracellular concentrations of ATP and NADH and also resistance to butanol toxicity. Marked increases of butanol and ethanol production, but not acetone, are observed in batch fermentation. The butanol and ethanol concentrations are 29.4 and 85.5% higher, respectively, in the fermentation by the double-overexpressing strain than the wild-type strain. In fed-batch fermentation using glucose, the butanol and total solvent (acetone, butanol, and ethanol) concentrations reach as high as 19.12 and 28.02 g/l, respectively); Clostridium acetobutylicum [Ventura 2013]
- synthesis (sodium ions activated phosphofructokinase leads to enhanced D-lactic acid production by Sporolactobacillus inulinus using sodium hydroxide as a neutralizing agent); Sporolactobacillus inulinus [Zheng 2017]

References:
[Mahajan 1992] Mahajan, R.; Singh, R. Properties of ATP-dependent phosphofructokinase from endosperm of developing wheat (Triticum aestivum L.) grains (1992), J. Plant Biochem. Biotechnol., 1, 45-48.
[Valaitis 1992] Valaitis, A.P.; Kemp, R.G. Molecular characterization of 6-phosphofructo-1-kinase purified from Lymantria dispar (1992), Insect Biochem. Mol. Biol., 22, 481-489.
[Fukushima 1992] Fukushima, E.; Sugiya, H. Purification and characterization of phosphofructokinase in bovine parotid gland (1992), Int. J. Biochem., 24, 1307-1314.
[Nagashima 1989] Nagashima, K.; Nakagawa, T.; Nagayama, F. Properties of phosphofructokinase from carp, eel and rainbow trout liver (1989), Nippon Suisan Gakkaishi, 55, 897-903.
[Botha 1988] Botha, F.C.; Cawood, M.C.; Small, J.G.C. Kinetic properties of the ATP-dependent phosphofructokinase isoenzymes from cucumber seeds (1988), Plant Cell Physiol., 29, 415-421.
[Cawood 1988a] Cawood, M.C.; Botha, F.C.; Small, J.G.C. Molecular properties of the ATP:D-fructose-6-phosphate 1-phosphotransferase isoenzymes from Cucumis sativus (1988), Plant Cell Physiol., 29, 195-199.
[Ozawa 1985] Ozawa, K. Purification and kinetic properties of phosphofructokinase from dental pulps of rat incisors (1985), Arch. Oral Biol., 30, 577-582.
[Kelly 1985] Kelly, G.J.; Mukherjee, U.; Holtum, J.A.M.; Latzko, E. Purification, kinetics and regulatory properties of phosphofructokinase from Chlorella pyrenoidosa (1985), Plant Cell Physiol., 26, 301-307.
[Leaver 1981] Leaver, J.; Burt, J.R. Purification and properties of phosphofructokinase from cod (Gadhus morhu) muscle (1981), Comp. Biochem. Physiol. B, 69, 127-132.
[Isaac 1982] Isaac, J.E.; Rhodes, M.J.C. Purification and properties of phosphofructokinase from fruits of Lycopersicon esculentum (1982), Phytochemistry, 21, 1553-1556.
[Ashihara 1984] Ashihara, H.; Stupavska, S. Comparison of activities and properties of pyrophosphate- and adenosine triphosphate-dependent phosphofructokinases of black gram (Phaseolus mungo) seeds (1984), J. Plant Physiol., 116, 241-252.
[Kruger 1988] Kruger, N.J.; Hammond, J.B.W.; Burrell, M.M. Molecular characterization of four forms of phosphofructokinase purified from potato tuber (1988), Arch. Biochem. Biophys., 267, 690-700.
[Knowles 1990] Knowles, V.L.; Greyson, M.F.; Dennis, D.T. Characterization of ATP-dependnet fructose 6-phosphate 1-phosphotransferase isozymes from leaf and endosperm tissues of Ricinus communis (1990), Plant Physiol., 92, 155-159.
[Surendranathan 1990] Surendranathan, K.K.; Iyer, M.G.; Nair, P.M. Characterization of a monomeric phosphofructokinase from banana-role of magnesium on its regulation (1990), Plant Sci., 72, 27-35.
[Garland 1980] Garland, W.J.; Dennis, D.T. Plastid and cytosolic phosphofructokinase from the developing endosperm of Ricinus communis. I. Separation, purification, and initial characterization of the isozymes (1980), Arch. Biochem. Biophys., 204, 302-309.
[Hausler 1989a] Hausler, R.E.; Holtum, J.A.M.; Latzko, E. Cytosolic phosphofructokinase from spinach leaves: 1. Purification and regulation by magnesium and phosphate (1989), Plant Physiol., 90, 1498-1505.
[Kombrink 1982] Kombrink, E.; Wober, G. Chloroplast phosphofructokinase in the green alga, Dunaliella marina: partial purification and kinetic and regulatory properties (1982), Arch. Biochem. Biophys., 213, 602-619.
[Botha 1990] Botha, F.C.; Turpin, D.H. Molecular, kinetic, and immunological properties of the 6-phosphofructokinase from the green alga Selenastrum minutum (1990), Plant Physiol., 93, 871-879.
[Royt 1981] Royt, P.W. Partial characterization and inactivation of membrane-bound phosphofructokinase from Tetrahymena pyriformis (1981), Biochim. Biophys. Acta, 657, 138-152.
[Nwagwu 1985] Nwagwu, M.; Grab, D.J.; Yoi, O.M.; Hirumi, H.; Watanabe, M. Phosphofructokinase of Trypanosoma brucei: purification and properties (1985), Biochem. Soc. Trans., 13, 890-891.
[Cronin 1985] Cronin, C.N.; Tipton, K.F. Purification and regulatory properties of phosphofructokinase from Trypanosoma (Trypanozoon) brucei brucei (1985), Biochem. J., 227, 113-124.
[Starling 1982] Starling, J.A.; Allen, B.L.; Kaeini, M.R.; Payne, D.M.; Blytt, H.J.; Hofer, H.W.; Harris, B.G. Phosphofructokinase from Ascaris suum. Purification and properties (1982), J. Biol. Chem., 257, 3795-3800.
[Kamemoto 1986] Kamemoto, E.S.; Mansour, T.E. Phosphofructokinase in the liver fluke Fasciola hepatica. Purification and kinetic changes by phosphorylation (1986), J. Biol. Chem., 261, 4346-4351.
[Leite 1988] Leite, A.; Neto, J.A.; Leyton, J.F.; Crivellaro, O.; El-Dorry, H.A. Phosphofructokinase from bumblebee flight muscle. Molecular and catalytic properties and role of the enzyme in regulation of the fructose 6-phosphate/fructose 1,6-bisphosphate cycle (1988), J. Biol. Chem., 263, 17527-17533.
[Ui 1982] Ui, M.; Sumi, T. Phosphofructokinase from Ehrlich ascites tumor (1982), Methods Enzymol., 90, 35-38.
[Storey 1982] Storey, K.B. Phosphofructokinase from oyster adductor muscle (1982), Methods Enzymol., 90, 39-44.
[Hofmann 1982] Hofmann, E.; Kopperschläger, G. Phosphofructokinase from yeast (1982), Methods Enzymol., 90, 49-60.
[Kotlarz 1982] Kotlarz, D.; Buc, H. Phosphofructokinases from Escherichia coli (1982), Methods Enzymol., 90, 60-70.
[Marschke 1982] Marschke, C.K.; Bernlohr, R.W. Phosphofructokinase from Bacillus licheniformis (1982), Methods Enzymol., 90, 70-77.
[Gottschalk 1982] Gottschalk, G.; von Hugo, H. Phosphofructokinase from Clostridium pasteurianum (1982), Methods Enzymol., 90, 82-87.
[Kemp 1975a] Kemp, R.G. Phosphofructokinase from rabbit liver (1975), Methods Enzymol., 42C, 67-71.
[Kemp 1975b] Kemp, R.G. Phosphofructokinase from yeast (1975), Methods Enzymol., 42C, 71-77.
[Stellwagen 1975] Stellwagen, E.; Wilgus, H. Phosphofructokinase from rabbit skeletal muscle (1975), Methods Enzymol., 42C, 78-85.
[Kasten 1983] Kasten, T.P.; Naqui, D.; Kruep, D.; Dunaway, G.A. Purification of homogeneous rat phosphofructokinase isozymes with high specific activities (1983), Biochem. Biophys. Res. Commun., 111, 462-469.
[Khoja 1983] Khoja, S.M.; Beach, N.L.; Kellett, G.L. The isolation and characterization of phosphofructokinase from the epithelial cells of rat small intestine (1983), Biochem. J., 211, 373-379.
[Su 1992] Su, Y.; Storey, K.B. Phosphofructokinase from white muscle of the rainbow trout, Oncorhynchus mykiss: purification and properties (1992), Biochim. Biophys. Acta, 1160, 301-308.
[Krause 1990] Krause, U.; Wegener, G. 6-Phosphofructokinase from frog skeletal muscle: purification and properties (1990), Biochem. Soc. Trans., 18, 592-593.
[Brooks 1988] Brooks, S.P.J.; Storey, K.B. Purification of phosphofructokinase using transition-state analogue affinity chromatography (1988), J. Chromatogr., 455, 291-296.
[Beinhauer 1987] Beinhauer, I.; Klee, A.; Schmist, H.; Wegener, G.; Newsholme, E.A. Properties of 6-phosphofructokinase from insect flight muscle (1987), Biochem. Soc. Trans., 15, 378-379.
[Habison 1983] Habison, A.; Kubicek, C.P.; Röhr, M. Partial purification and regulatory properties of phosphofructokinase from Aspergillus niger (1983), Biochem. J., 209, 669-676.
[Welch 1981] Welch, P.; Scopes, R.K. Rapid purification and crystallization of yeast phosphofructokinase (1981), Anal. Biochem., 112, 154-157.
[Zeidan 1981] Zeidan, H.M. Purification and characterization of phosphofructokinase from Rhodotorula glutinis (1981), Biochem. Biophys. Res. Commun., 100, 681-687.
[Sapico 1969] Sapico, V.; Anderson, R.L. D-fructose 1-phosphate kinase and D-fructose 6-phosphate kinase from Aerobacter aerogenes. A comparative study of regulatory properties (1969), J. Biol. Chem., 244, 6280-6288.
[Byrnes 1994] Byrnes, M.; Zhu, X.; Younathan, E.S.; Chang, S.H. Kinetic characteristics of phosphofructokinase from Bacillus stearothermophilus: MgATP nonallosterically inhibits the enzyme (1994), Biochemistry, 33, 3424-3431.
[Uyeda 1975] Uyeda, K.; Kurooka, S. Phosphofructokinase from Clostridium pasteurianum (1975), Methods Enzymol., 42C, 86-91.
[Kemerer 1975] Kemerer, V.F.; Griffin, C.C.; Brand, L. Phosphofructokinase from Escherichia coli (1975), Methods Enzymol., 42C, 91-98.
[Layzer 1975] Layzer, R.B. Phosphofructokinase from human erythrocytes (1975), Methods Enzymol., 42C, 110-115.
[Zheng 1992] Zheng, R.L.; Kemp, R.G. The mechanism of ATP inhibition of wild type and mutant phosphofructo-1-kinase from Escherichia coli (1992), J. Biol. Chem., 267, 23640-23645.
[Shirakihara 1988] Shirakihara, Y.; Evans, P.R. Crystal structure of the complex of phosphofructokinase from Escherichia coli with its reaction products (1988), J. Mol. Biol., 204, 973-994.
[Simon 1981] Simon, W.A.; Hofer, H.W. Phosphofructokinases from Lactobacteriaceae. II. Purification and properties of phosphofructokinase from Streptococcus thermophilus (1981), Biochim. Biophys. Acta, 661, 158-163.
[Baumann 1975] Baumann, L.; Baumann, P. Catabolism of D-fructose and D-ribose by Pseudomonas doudoroffii. II. Properties of 1-phosphofructokinase and 6-phosphofructokinase (1975), Arch. Microbiol., 105, 241-248.
[Zhu 1995] Zhu, X.; Byrnes, M.; Nelson, J.W.; Chang, S.H. Role of glycine 212 in the allosteric behavior of phosphofructokinase from Bacillus stearothermophilus (1995), Biochemistry, 34, 2560-2565.
[Durante 1995] Durante, P.; Raleigh, X.; Gomez, M.E.; Campos, G.; Ryder, E. Isozyme analysis of human normal polymorphonuclear leukocyte phosphofructokinase (1995), Biochem. Biophys. Res. Commun., 216, 898-905.
[Ma 1996] Ma, Z.; Ramanadham, S.; Kempe, K.; Hu, Z.; Ladenson, J.; Turk, J. Characterization of expression of phosphofructokinase isoforms in isolated rat pancreatic islets and purified beta cells and cloning and expression of the rat phosphofructokinase-A isoform (1996), Biochim. Biophys. Acta, 1308, 151-163.
[Zhao 1996] Zhao, Z.; Pascalar, R.W.; Malencik, D.A.; Anderson, S.R. Rabbit liver phosphofructokinase: rapid purification and phosphorylation site identification (1996), Biochem. Biophys. Res. Commun., 222, 410-415.
[Bar 1997] Bar, J.; Schellenberger, W.; Kopperschlager, G. Purification and characterization of phosphofructokinase from the yeast Kluyveromyces lactis (1997), Yeast, 13, 1309-1317.
[Jagannatha Rao 1999] Jagannatha Rao, G.S.; Cook, P.F.; Harris, B.G. Kinetic characterization of a T-state of Ascaris suum phosphofructokinase with heterotropic negative cooperativity by ATP eliminated (1999), Arch. Biochem. Biophys., 365, 335-343.
[Gunasekera 1999] Gunasekera, D.; Kemp, R.G. Cloning, sequencing, expression, and purification of the C isozyme of mouse phosphofructokinase (1999), Protein Expr. Purif., 16, 448-453.
[Hansen 2000] Hansen, T.; Schonheit, P. Purification and properties of the first-identified, archaeal, ATP-dependent 6-phosphofructokinase, an extremely thermophilic non-allosteric enzyme, from the hyperthermophile Desulfurococcus amylolyticus (2000), Arch. Microbiol., 173, 103-109.
[Ding 2001] Ding, Y.H.R.; Ronimus, R.S.; Morgan, H.W. Thermotoga maritima phosphofructokinases: expression and characterization of two unique enzymes (2001), J. Bacteriol., 183, 791-794.
[Alves 2001] Alves, A.M.; Euverink, G.J.; Santos, H.; Dijkhuizen, L. Different physiological roles of ATP- and PP(i)-dependent phosphofructokinase isoenzymes in the methylotrophic actinomycete Amycolatopsis methanolica (2001), J. Bacteriol., 183, 7231-7240.
[Hansen 2001] Hansen, T.; Schonheit, P. Sequence, expression, and characterization of the first archaeal ATP-dependent 6-phosphofructokinase, a non-allosteric enzyme related to the phosphofructokinase-B sugar kinase family, from the hyperthermophilic crenarchaeote Aeropyrum pernix (2001), Arch. Microbiol., 177, 62-69.
[Kirchberger 2002] Kirchberger, J.; Bar, J.; Schellenberger, W.; Dihazi, H.; Kopperschlager, G. 6-phosphofructokinase from Pichia pastoris: purification, kinetic and molecular characterization of the enzyme (2002), Yeast, 19, 933-947.
[Hansen 2002] Hansen, T.; Musfeldt, M.; Schonheit, P. ATP-dependent 6-phosphofructokinase from the hyperthermophilic bacterium Thermotoga maritima: characterization of an extremely thermophilic, allosterically regulated enzyme (2002), Arch. Microbiol., 177, 401-409.
[Keillor 2003] Keillor, J.W.; Lherbet, C.; Castonguay, R.; Lapierre, D.; Martinez-Oyanedel, J.; Fothergill-Gilmore, L.A.; Walkinshaw, M.D. Expression, purification, crystallization and preliminary crystallographic analysis of Trypanosoma brucei phosphofructokinase (2003), Acta Crystallogr. Sect. D, 59, 532-534.
[Turner 2003] Turner, W.L.; Plaxton, W.C. Purification and characterization of pyrophosphate- and ATP-dependent phosphofructokinases from banana fruit (2003), Planta, 217, 113-121.
[Reuter 2000] Reuter, R.; Naumann, M.; Bar, J.; Haferburg, D.; Kopperschlager, G. Purification, molecular and kinetic characterization of phosphofructokinase-1 from the yeast Schizosaccharomyces pombe: evidence for an unusual subunit composition (2000), Yeast, 16, 1273-1285.
[Nicolau 2000] Nicolau, J.; Souza, D.N.; Nunez-Burgos, G. Regulation of phosphofructokinase-1 on submandibular salivary glands of rats after isoproterenol administration (2000), Arch. Physiol. Biochem., 108, 437-443.
[Mesojednik 2005] Mesojednik, S.; Legisa, M. Posttranslational modification of 6-phosphofructo-1-kinase in Aspergillus niger (2005), Appl. Environ. Microbiol., 71, 1425-1432.
[Seki 2006] Seki, Y.; Sato, K.; Kono, T.; Akiba, Y. Two types of phosphofructokinase-1 differentially regulate the glycolytic pathway in insulin-stimulated chicken skeletal muscle (2006), Comp. Biochem. Physiol. B, 143B, 344-350.
[Winkler 2007] Winkler, C.; Delvos, B.; Martin, W.; Henze, K. Purification, microsequencing and cloning of spinach ATP-dependent phosphofructokinase link sequence and function for the plant enzyme (2007), FEBS J., 274, 429-438.
[Borodina 2008] Borodina, I.; Siebring, J.; Zhang, J.; Smith, C.P.; van Keulen, G.; Dijkhuizen, L.; Nielsen, J. Antibiotic overproduction in Streptomyces coelicolor A3 2 mediated by phosphofructokinase deletion (2008), J. Biol. Chem., 283, 25186-25199.
[Mediavilla 2008] Mediavilla, D.; Meton, I.; Baanante, I.V. Purification and kinetic characterization of 6-phosphofructo-1-kinase from the liver of gilthead sea bream (Sparus aurata) (2008), J. Biochem., 144, 235-244.
[Brueser 2012a] Brueser, A.; Kirchberger, J.; Schoeneberg, T. Altered allosteric regulation of muscle 6-phosphofructokinase causes Tarui disease (2012), Biochem. Biophys. Res. Commun., 427, 133-137.
[Martinez-Costa 2012] Martinez-Costa, O.; Sanchez, V.; Lázaro, A.; Hernandez, E.; Tornheim, K.; Aragon, J. Distinct functional roles of the two terminal halves of eukaryotic phosphofructokinase (2012), Biochem. J., 445, 213-218.
[Mosser 2012] Mosser, R.; Reddy, M.; Bruning, J.; Sacchettini, J.; Reinhart, G. Structure of the apo form of Bacillus stearothermophilus phosphofructokinase (2012), Biochemistry, 51, 769-775.
[Jenkins 2011] Jenkins, C.M.; Yang, J.; Sims, H.F.; Gross, R.W. Reversible high affinity inhibition of phosphofructokinase-1 by acyl-CoA: a mechanism integrating glycolytic flux with lipid metabolism (2011), J. Biol. Chem., 286, 11937-11950.
[Brueser 2012b] Brueser, A.; Kirchberger, J.; Kloos, M.; Straeter, N.; Schoeneberg, T. Functional linkage of adenine nucleotide binding sites in mammalian muscle 6-phosphofructokinase (2012), J. Biol. Chem., 287, 17546-17553.
[Banaszak 2011] Banaszak, K.; Mechin, I.; Obmolova, G.; Oldham, M.; Chang, S.H.; Ruiz, T.; Radermacher, M.; Kopperschlaeger, G.; Rypniewski, W. The crystal structures of eukaryotic phosphofructokinases from bakers yeast and rabbit skeletal muscle (2011), J. Mol. Biol., 407, 284-297.
[Phong 2013] Phong, W.; Lin, W.; Rao, S.; Dick, T.; Alonso, S.; Pethe, K. Characterization of phosphofructokinase activity in Mycobacterium tuberculosis reveals that a functional glycolytic carbon flow is necessary to limit the accumulation of toxic metabolic intermediates under hypoxia (2013), PLoS ONE, 8, e56037.
[Ronimus 2001] Ronimus, R.S.; Kawarabayasi, Y.; Kikuchi, H.; Morgan, H.W. Cloning, expression and characterisation of a Family B ATP-dependent phosphofructokinase activity from the hyperthermophilic crenarachaeon Aeropyrum pernix (2001), FEMS Microbiol. Lett., 202, 85-90.
[Kloos 2014] Kloos, M.; Brüser, A.; Kirchberger, J.; Schöneberg, T.; Sträter, N. Crystallization and preliminary crystallographic analysis of human muscle phosphofructokinase, the main regulator of glycolysis (2014), Acta Crystallogr. Sect. F, 70, 578-582.
[van der Straat 2013] van der Straat, L.; Tamayo-Ramos, J.; Schonewille, T.; de Graaff, L. Overexpression of a modified 6-phosphofructo-1-kinase results in an increased itaconic acid productivity in Aspergillus niger (2013), AMB Express, 3, 1-19.
[Malina 2014] Malina, A.; Bryant, S.K.; Chang, S.H.; Waldrop, G.L.; Gilman, S.D. Capillary electrophoresis-based assay of phosphofructokinase-1 (2014), Anal. Biochem., 447, 1-5.
[Ventura 2013] Ventura, J.R.; Hu, H.; Jahng, D. Enhanced butanol production in Clostridium acetobutylicum ATCC 824 by double overexpression of 6-phosphofructokinase and pyruvate kinase genes (2013), Appl. Microbiol. Biotechnol., 97, 7505-7516.
[Pickl 2014] Pickl, A.; Johnsen, U.; Archer, R.; Schönheit, P. Identification and characterization of 2-keto-3-deoxygluconate kinase and 2-keto-3-deoxygalactonate kinase in the haloarchaeon Haloferax volcanii (2014), FEMS Microbiol. Lett., 361, 76-83.
[Papagianni 2014] Papagianni, M.; Legisa, M. Increased mannitol production in Lactobacillus reuteri ATCC 55730 production strain with a modified 6-phosphofructo-1-kinase (2014), J. Biotechnol., 181, 20-26.
[Webb 2015] Webb, B.A.; Forouhar, F.; Szu, F.E.; Seetharaman, J.; Tong, L.; Barber, D.L. Structures of human phosphofructokinase-1 and atomic basis of cancer-associated mutations (2015), Nature, 523, 111-114.
[Wang 2013] Wang, G.; Xu, Z.; Wang, C.; Yao, F.; Li, J.; Chen, C.; Sun, S. Differential phosphofructokinase-1 isoenzyme patterns associated with glycolytic efficiency in human breast cancer and paracancer tissues (2013), Oncol. Lett., 6, 1701-1706.
[Le 2017] Le, S.B.; Heggeset, T.M.B.; Haugen, T.; Naerdal, I.; Brautaset, T. 6-Phosphofructokinase and ribulose-5-phosphate 3-epimerase in methylotrophic Bacillus methanolicus ribulose monophosphate cycle (2017), Appl. Microbiol. Biotechnol., 101, 4185-4200 .
[Zheng 2017] Zheng, L.; Liu, M.; Sun, J.; Wu, B.; He, B. Sodium ions activated phosphofructokinase leading to enhanced D-lactic acid production by Sporolactobacillus inulinus using sodium hydroxide as a neutralizing agent (2017), Appl. Microbiol. Biotechnol., 101, 3677-3687 .
[Fernandes 2019] Fernandes, P.; Kinkead, J.; McNae, I.; Bringaud, F.; Michels, P.; Walkinshaw, M. The kinetic characteristics of human and trypanosomatid phosphofructokinases for the reverse reaction (2019), Biochem. J., 476, 179-191 .
[Koendjbiharie 2020] Koendjbiharie, J.G.; Hon, S.; Pabst, M.; Hooftman, R.; Stevenson, D.M.; Cui, J.; Amador-Noguez, D.; Lynd, L.R.; Olson, D.G.; van Kranenburg, R. The pentose phosphate pathway of cellulolytic clostridia relies on 6-phosphofructokinase instead of transaldolase (2020), J. Biol. Chem., 295, 1867-1878 .
[Shakir 2020] Shakir, N.; Bibi, T.; Aslam, M.; Rashid, N. Biochemical characterization of a highly active ADP-dependent phosphofructokinase from Thermococcus kodakarensis (2020), J. Biosci. Bioeng., 129, 6-15 .